Relations of Homo sapiens VWC2L-IT1 in Comparative Toxicogenomics Database, through Pathway Commons

VWC2L-IT1 is affected by Lactic Acid [PMID 30851411].